 4-hydroxy-tetrahydrodipicolinate reductase (Dihydrodipicolinate reductase, dapB, UniProt P04036)

Organism: Escherichia coli K-12
EC: 1.17.1.8
Copies in the complex: 4

Reactions catalysed:
(2S,4S)-4-hydroxy-2,3,4,5-tetrahydrodipicolinate + Hydrogen Ion + NADPH => Water + NADP + (S)-2,3,4,5-tetrahydrodipicolinate

Function:
Involved in dihydrodipicolinate reductase activity. 2,3,4,5-tetrahydrodipicolinate + NAD(P)(+) = 2,3-dihydrodipicolinate + NAD(P)H.